OptFlux repository model iMA871: Phosphatidylcholine
Organism: an organism that the file does not name
10 reactions and 12 genes.

- 0.012 Eicosanoyl-[acp] + 0.044 Tetradecanoyl-[acp] + 0.018 Hexadecadienoyl-[acp]_C16H27OSR + 0.039 Hexadecenoyl-[acp]_C16H29OSR + 0.021 Octadecatrienoyl-[acp]_C18H29OSR + 0.01 Dodecanoyl-[acp] + 0.224 Hexadecanoyl-[acp] + 0.308 Octadecadienoyl-[acp]_C18H31OSR + 0.077 Tetradecenoyl-[acp]_C14H25OSR + Glycerone phosphate_C3H7O6P + 0.068 Octadecanoyl-[acp] + 0.048 Heptadecanoyl-[acp]_C17H33OSR + 0.131 Octadecenoyl-[acp]_C18H33OSR -> Acyl-carrier protein_HSR + 1-acyl-sn-glycerone phosphate used for phosphatidylcholine in the cytoplasm. Glycerol-3-phosphate acyltransferase (EC 2.3.1.15), encoded by g188006.
- 1-acyl-sn-glycerone phosphate used for phosphatidylcholine + NADPH_C21H30N7O17P3 -> 1-acyl-sn-glycerol-3-phosphate used for phosphatidylcholine + NADP(+)_C21H28N7O17P3 in the cytoplasm. Acyldihydroxyacetonephosphate reductase/ acylglycerone-phosphate reductase (EC 1.1.1.101), encoded by g184098.
- 0.012 Eicosanoyl-[acp] + 0.044 Tetradecanoyl-[acp] + 0.018 Hexadecadienoyl-[acp]_C16H27OSR + 0.039 Hexadecenoyl-[acp]_C16H29OSR + 0.021 Octadecatrienoyl-[acp]_C18H29OSR + 1-acyl-sn-glycerol-3-phosphate used for phosphatidylcholine + 0.01 Dodecanoyl-[acp] + 0.224 Hexadecanoyl-[acp] + 0.308 Octadecadienoyl-[acp]_C18H31OSR + 0.077 Tetradecenoyl-[acp]_C14H25OSR + 0.068 Octadecanoyl-[acp] + 0.048 Heptadecanoyl-[acp]_C17H33OSR + 0.131 Octadecenoyl-[acp]_C18H33OSR -> Phosphatidate used for phosphatidylcholine + Acyl-carrier protein_HSR in the cytoplasm. 1-acylglycerol-3-phosphate acyltransferase (EC 2.3.1.51), encoded by g126602.
- Phosphatidate used for phosphatidylcholine + CTP_C9H16N3O14P3 <-> Pyrophosphate_H4O7P2 + Cdp-diacylglycerol used for phosphatidylcholine in the cytoplasm. Cdp-diacylglycerol synthetase (phosphatidate cytidylyltransferase ) (EC 2.7.7.41), encoded by g181254.
- L-Serine_C3H7NO3 + Cdp-diacylglycerol used for phosphatidylcholine <-> CMP_C9H14N3O8P + Phosphatidylserine used for phosphatidylcholine in the cytoplasm. Phosphatidylserine synthase (EC 2.7.8.8), encoded by g51030.
- Phosphatidylserine used for phosphatidylcholine -> Phosphatidylethanolamine used for phosphatidylcholine + CO2_CO2 in the cytoplasm. Phosphatidylserine decarboxylase (EC 4.1.1.65), encoded by (((g194479 or g35440) or g202968) or g50299) or g41614.
- Phosphatidylethanolamine used for phosphatidylcholine + S-Adenosyl-L-methionine, S-Adenosyl-L-methionine; Acylcarnitine -> S-Adenosyl-L-homocysteine_C14H20N6O5S + Phosphatidyl-N-methylethanolamine in the cytoplasm. Phosphatidylethanolamine N-methyltransferase (EC 2.1.1.17), encoded by g53511.
- Phosphatidyl-N-methylethanolamine + S-Adenosyl-L-methionine, S-Adenosyl-L-methionine; Acylcarnitine -> Phosphatidyl-N-dimethylethanolamine_C9H16NO8PR2 + S-Adenosyl-L-homocysteine_C14H20N6O5S in the cytoplasm. Methylene-fatty-acyl-phospholipid synthase (EC 2.1.1.71), encoded by g208474.
- Phosphatidyl-N-dimethylethanolamine_C9H16NO8PR2 + S-Adenosyl-L-methionine, S-Adenosyl-L-methionine; Acylcarnitine -> S-Adenosyl-L-homocysteine_C14H20N6O5S + Phosphatidylcholine in the cytoplasm. Methylene-fatty-acyl-phospholipid synthase (EC 2.1.1.71), encoded by g208474.
- 0.012 Eicosanoyl-[acp] + 0.044 Tetradecanoyl-[acp] + 0.018 Hexadecadienoyl-[acp]_C16H27OSR + 0.039 Hexadecenoyl-[acp]_C16H29OSR + 0.021 Octadecatrienoyl-[acp]_C18H29OSR + 0.01 Dodecanoyl-[acp] + 0.224 Hexadecanoyl-[acp] + 0.308 Octadecadienoyl-[acp]_C18H31OSR + 0.077 Tetradecenoyl-[acp]_C14H25OSR + Glycerol 3-phosphate + 0.068 Octadecanoyl-[acp] + 0.048 Heptadecanoyl-[acp]_C17H33OSR + 0.131 Octadecenoyl-[acp]_C18H33OSR -> Acyl-carrier protein_HSR + 1-acyl-sn-glycerol-3-phosphate used for phosphatidylcholine in the cytoplasm. Glycerol-3-phosphate acyltransferase (EC 2.3.1.15), encoded by g188006.

Genes: g188006, g184098, g51030, g194479, g35440, g202968, g50299, g41614, g126602, g181254, g208474, g53511